Regulon: Glycine regulon
Organism: Burkholderia xenovorans LB400
Source: RegPrecise 3
Regulator type: RNA regulatory element
Size: 7 genes in 3 operons
Method: comparative genomics reconstruction; positions are relative to the first gene's start codon
Biological process: Glycine metabolism
Effector: Glycine
Regulator family: RF00504
Regulog: Glycine - Burkholderia

Regulated operons:
Operon gcvT-gcvH-gcvP-Bxe_A0053-sdaA
  Element: CGTACGCGTCGGGAG... at -330 (score 38.7); TTTCGCACTCTGGAG... at -195 (score 37.8)
  gcvT (Bxe_A0056): Aminomethyltransferase (glycine cleavage system T protein) (EC 2.1.2.10)
  gcvH (Bxe_A0055): Glycine cleavage system H protein
  gcvP (Bxe_A0054): Glycine dehydrogenase [decarboxylating] (glycine cleavage system P protein) (EC 1.4.4.2)
  Bxe_A0053: hypothetical protein
  sdaA (Bxe_A0052): L-serine dehydratase (EC 4.3.1.17)
Operon dadA
  Element: AATGCAGCGCGGGAG... at -276 (score 62.9); ATCTGGAGAGCGGCG... at -181 (score 35.1)
  dadA (Bxe_B1348): D-amino acid dehydrogenase small subunit (EC 1.4.99.1)
Operon dadA
  Element: TGAATCGCGCGGAAG... at -228 (score 48.8); CAGGACAATCTGGAG... at -139 (score 50.9)
  dadA (Bxe_C0404): D-amino acid dehydrogenase small subunit (EC 1.4.99.1)
